Type: metabolite, approved drug

Targets:
- Farnesoid X receptor [NR1H4] (agonist; pEC50 5.3; human; PMID 10334993, 10360171)
- FPR1 [FPR1] (antagonist; pKi 4.0; human; PMID 11211928)
- GPBA receptor [GPBAR1] (agonist, full agonist; pEC50 5.4; human; PMID 12419312)

Ligand: chenodeoxycholic acid